Left side:
- octadecanoyl-CoA [stearoyl-CoA(4−)]: CHEBI:57394; formula C39H66N7O17P3S, charge -4; SMILES CCCCCCCCCCCCCCCCCC(=O)SCCNC(=O)CCNC(=O)[C@H](O)C(C)(C)COP(=O)([O-])OP(=O)([O-])OC[C@H]1O[C@@H](n2cnc3c(N)ncnc32)[C@H](O)[C@@H]1OP(=O)([O-])[O-]
- oxidized [electron-transfer flavoprotein]: GENERIC:10685; reactive part FAD (CHEBI:57692)
- H(+) [hydron]: CHEBI:15378; formula H, charge 1; SMILES [H+]
Right side:
- (2E)-octadecenoyl-CoA [trans-2-octadecenoyl-CoA(4−)]: CHEBI:71412; formula C39H64N7O17P3S, charge -4; SMILES CCCCCCCCCCCCCCC/C=C/C(=O)SCCNC(=O)CCNC(=O)[C@H](O)C(C)(C)COP(=O)([O-])OP(=O)([O-])OC[C@H]1O[C@@H](n2cnc3c(N)ncnc32)[C@H](O)[C@@H]1OP(=O)([O-])[O-]
- reduced [electron-transfer flavoprotein]: GENERIC:10686; reactive part FADH2 (CHEBI:58307)
Reaction SMILES (left to right): CCCCCCCCCCCCCCCCCC(=O)SCCNC(=O)CCNC(=O)[C@H](O)C(C)(C)COP(=O)([O-])OP(=O)([O-])OC[C@H]1O[C@@H](N2C=NC3=C2N=CN=C3N)[C@H](O)[C@@H]1OP(=O)([O-])[O-].CC1=CC2=C(C=C1C)N(C[C@H](O)[C@H](O)[C@H](O)COP(=O)([O-])OP(=O)([O-])OC[C@H]1O[C@@H](N3C=NC4=C3N=CN=C4N)[C@H](O)[C@@H]1O)C1=NC(=O)[N-]C(=O)C1=N2.[H+]>>CCCCCCCCCCCCCCC/C=C/C(=O)SCCNC(=O)CCNC(=O)[C@H](O)C(C)(C)COP(=O)([O-])OP(=O)([O-])OC[C@H]1O[C@@H](N2C=NC3=C2N=CN=C3N)[C@H](O)[C@@H]1OP(=O)([O-])[O-].CC1=CC2=C(C=C1C)N(C[C@H](O)[C@H](O)[C@H](O)COP(=O)([O-])OP(=O)([O-])OC[C@H]1O[C@@H](N3C=NC4=C3N=CN=C4N)[C@H](O)[C@@H]1O)C1=C(N2)C(=O)NC(=O)N1
Status: approved, chemically balanced.

Enzymes curated in Swiss-Prot (15 proteins, 8 organisms):
- Homo sapiens (Human): ACADL, Long-chain specific acyl-CoA dehydrogenase, mitochondrial (P28330; physiological direction left-to-right; experimental; PMID:17564966, PMID:21237683, PMID:32389575, PMID:8823175); ACADVL, Very long-chain acyl-CoA dehydrogenase, mitochondrial (P49748; physiological direction left-to-right; experimental; PMID:17564966, PMID:21237683, PMID:9839948); ACAD9, Complex I assembly factor ACAD9, mitochondrial (Q9H845; physiological direction left-to-right; experimental; PMID:12359260, PMID:16020546, PMID:17564966, PMID:21237683, PMID:24158852)
- Mycobacterium tuberculosis (strain ATCC 25618 / H37Rv): fadE5, Broad-specificity linear acyl-CoA dehydrogenase FadE5 (O53666; experimental; PMID:32601219)
- Mycolicibacterium smegmatis (strain ATCC 700084 / mc(2)155) (Mycobacterium smegmatis): fadE5, Broad-specificity linear acyl-CoA dehydrogenase FadE5 (Q3L887; experimental; PMID:32601219)
- Rattus norvegicus (Rat): Acad9, Complex I assembly factor ACAD9, mitochondrial (B1WC61; physiological direction left-to-right; by similarity); Acadl, Long-chain specific acyl-CoA dehydrogenase, mitochondrial (P15650; physiological direction left-to-right; experimental; PMID:3968063); Acadvl, Very long-chain specific acyl-CoA dehydrogenase, mitochondrial (P45953; physiological direction left-to-right; experimental; PMID:1730632, PMID:8034667)
- Bos taurus (Bovine): ACADVL, Very long-chain specific acyl-CoA dehydrogenase, mitochondrial (P48818; physiological direction left-to-right; by similarity)
- Macaca fascicularis (Crab-eating macaque) (Cynomolgus monkey): ACADL, Long-chain specific acyl-CoA dehydrogenase, mitochondrial (Q60HI0; physiological direction left-to-right; by similarity); ACADVL, Very long-chain specific acyl-CoA dehydrogenase, mitochondrial (Q8HXY7; physiological direction left-to-right; by similarity)
- Mus musculus (Mouse): Acadvl, Very long-chain specific acyl-CoA dehydrogenase, mitochondrial (P50544; physiological direction left-to-right; by similarity); Acadl, Long-chain specific acyl-CoA dehydrogenase, mitochondrial (P51174; physiological direction left-to-right; by similarity); Acad9, Complex I assembly factor ACAD9, mitochondrial (Q8JZN5; physiological direction left-to-right; by similarity)
- Sus scrofa (Pig): ACADL, Long-chain specific acyl-CoA dehydrogenase, mitochondrial (P79274; physiological direction left-to-right; by similarity)

Literature: PMID:9839948, PMID:16020546, PMID:17374501, PMID:8823175, PMID:21237683

These participants make up RHEA:47240: octadecanoyl-CoA + oxidized [electron-transfer flavoprotein] + H(+) = (2E)-octadecenoyl-CoA + reduced [electron-transfer flavoprotein]
Gene Ontology function: GO:0004466 long-chain fatty acyl-CoA dehydrogenase activity
Cross-references: MetaCyc RXN1G01-40
Specific form of: a long-chain 2,3-saturated fatty acyl-CoA + oxidized [electron-transfer flavoprotein] + H(+) = a long-chain (2E)-enoyl-CoA + reduced [electron-transfer flavoprotein] (RHEA:17721)
